Operon: uspF
Organism: Escherichia coli K-12 MG1655
Source: RegulonDB 14.5
Location: 1435185-1435619, reverse strand
Promoter sequences: the transcription start is the capital letter

Genes in order:
1. uspF (b1376): universal stress protein F

Transcription units:
- uspF, from promoter uspFp, start -22 from uspF, sequence aattaaaaatgtgaactccgtcattacacaaaaagtgtcatctggcgttacactttatgcGgatactaaaacaggaggttt. Weak evidence, PMID 32385082.
